Arf-GAP with SH3 domain, ANK repeat and PH domain-containing protein
KEGG ortholog K12488
Symbol: ASAP

Pathways:
* Endocytosis (map04144)
* Fc gamma R-mediated phagocytosis (map04666)

Functional classification:
* KEGG Orthology (KO) > Brite Hierarchies > Protein families: genetic information processing > Membrane trafficking
* Membrane trafficking > Endosome - Golgi transport > Arf GTPases and associated proteins > Arf GTPase associated proteins

Genes in model organisms:
* Homo sapiens (human): ASAP1, ASAP3, ASAP2
* Mus musculus (house mouse): Asap1, Asap2, Asap3
* Drosophila melanogaster (fruit fly): Asap
* Saccharomyces cerevisiae (budding yeast): AGE1
* Rattus norvegicus (rat): Asap1, Asap2, Asap3
* Danio rerio (zebrafish): asap1a, asap2b, unm_sa1614, asap1b, asap2a, asap3
* Schizosaccharomyces pombe (fission yeast): cnt5

References:
* Andreev J et al. Identification of a new Pyk2 target protein with Arf-GAP activity. Mol Cell Biol 19:2338-50 (1999) doi:10.1128/MCB.19.3.2338
